Relations of Homo sapiens PANK3 in HumanCyc, through Pathway Commons
These relations were computed from reaction records, so a cited paper may support only one of the underlying steps.

PANK3 catalyses a step that follows the step catalysed by VNN1 [PMID 10567687, 11491533, 17631502]; VNN2 [PMID 10567687, 11491533, 17631502]; VNN3P [PMID 10567687, 11491533, 17631502].